GGT6 (Homo sapiens): relations recorded in HumanCyc
Pathway Commons derived these pairs by rule from the database's reactions. Any PMIDs belong to those reactions, and may not test the pair.

GGT6 catalyses a step that follows the step catalysed by ESD [PMID 4436331, 18357469]; ETHE1 [PMID 18357469, 19136963, 23144459]; GSR [PMID 923580, 4448168, 18357469]; HAGH [PMID 18357469]; N6AMT1 [PMID 18357469, 21193388]; OAT [PMID 6819292, 18357469]; TRMT112 [PMID 18357469, 21193388]; TST [PMID 18357469, 25225291].